A biochemical reaction

## Equation
17alpha,20alpha-Dihydroxypregn-4-en-3-one + NADP+ <=> 17alpha-Hydroxyprogesterone + NADPH + H+

## Compounds
NADPH (C00005, C21H30N7O17P3)
NADP+ (C00006, C21H29N7O17P3)
H+ (C00080, H)
17alpha-Hydroxyprogesterone (C01176, C21H30O3)
17alpha,20alpha-Dihydroxypregn-4-en-3-one (C04518, C21H32O3)

## Substrate-product pairs
NADPH / NADP+ (RC00001)
17alpha-Hydroxyprogesterone / 17alpha,20alpha-Dihydroxypregn-4-en-3-one (RC00228)

## Pathways
Steroid hormone biosynthesis (map00140)

The reaction described above: 17alpha,20alpha-dihydroxypregn-4-en-3-one:NADP+ 20-oxidoreductase
KEGG reaction R03325

## Enzymes
20alpha-hydroxysteroid dehydrogenase (EC 1.1.1.149)

## Orthologs
20alpha/3alpha-hydroxysteroid dehydrogenase / dihydrodiol dehydrogenase (AKR1C1, K00212): human AKR1C1
20alpha-hydroxysteroid dehydrogenase (K05295)

## Comment
NAD+ (see R03324)

## Cross-references
RHEA: 15860
